ZP3
Organism: Homo sapiens
Protein name: Zona pellucida sperm-binding protein 3

Receptors in cell-cell communication lists:
1. MERTK (Tyrosine-protein kinase Mer): listed by Baccin 2019 (via LIANA), Cellinker (via LIANA), EMBRACE (via LIANA), LIANA consensus, LRdb, NicheNet v1, NicheNet v2, OmniPath ligrecextra, Ramilowski 2015, connectomeDB2020, iTALK; secreted ligand; literature supported; PMID 7541556
2. EGFR (Epidermal growth factor receptor): listed by CellTalkDB, EMBRACE (via LIANA), LIANA consensus, LRdb, NicheNet v2, OmniPath ligrecextra, Ramilowski 2015, connectomeDB2020, iTALK; secreted ligand; putative; PMID 22577141
3. CHRNA7 (Neuronal acetylcholine receptor subunit alpha-7): listed by ConnectomeDB2025, LIANA consensus, NicheNet v2, connectomeDB2020; secreted ligand; inferred from the human pair; PMID 22577141
4. OR2L13 (Olfactory receptor 2L13): listed by NicheNet v1; predicted
5. PCDH17 (Protocadherin-17): listed by NicheNet v1; predicted
6. ZP2 (Zona pellucida sperm-binding protein 2): listed by NicheNet v1; predicted